N-Acetyl-alpha-neuraminate <=> Aceneuramate
KEGG reaction R12769

## Equation
N-Acetyl-alpha-neuraminate <=> Aceneuramate

## Compounds
  N-Acetyl-alpha-neuraminate (C19909, C11H19NO9)
  Aceneuramate (C22382, C11H19NO9)

## Substrate-product pairs
  N-Acetyl-alpha-neuraminate / Aceneuramate (RC03559)

## Enzymes
  N-acetylneuraminate epimerase (EC 5.1.3.24)

## Orthologs
  N-acetylneuraminate epimerase (nanM, K17948): E. coli nanM

## Comment
  the first step of the two-step reaction (see R09797, R12769+R12770)
